deacetyl-hectochlorin (cpd46713) in ModelSEED biochemistry

formula C25H32Cl2N2O8S2, charge 0, mass 623.562; SMILES C[C@@H]1C(=O)O[C@@H](C(C)(C)O)c2nc(cs2)C(=O)OC(C)(C)[C@H](O)c2nc(cs2)C(=O)O[C@H]1CCCC(C)(Cl)Cl; InChIKey VZEAHVQDYHOSRG-KKBVYLPWSA-N

MetaCyc CPD-25510

Formed in:
- hectochlorin intermediate-[HctF NRPS] 2 <=> deacetyl-hectochlorin + a holo PCP2 domain within [HctF NRPS] (rxn57526)
Consumed in:
- Acetyl-CoA + deacetyl-hectochlorin <=> CoA + hectochlorin (rxn57248)